A KEGG ortholog group

Pathways:
* Cadherin signaling (map04519)
* Regulation of actin cytoskeleton (map04810)

This ortholog is abl interactor 2.
KEGG ortholog K05751
Symbol: ABI2

Genes in model organisms:
* Homo sapiens (human): ABI2
* Mus musculus (house mouse): Abi2
* Drosophila melanogaster (fruit fly): Abi
* Rattus norvegicus (rat): Abi2
* Danio rerio (zebrafish): abi2b, abi2a

References:
* Dai Z and Pendergast AM. Abi-2, a novel SH3-containing protein interacts with the c-Abl tyrosine kinase and modulates c-Abl transforming activity. Genes Dev 9:2569-82 (1995) PMID:7590236
